OR4D11 (olfactory receptor, family 4, subfamily D, member 11)
Signalling relations curated in SPIKE. Organism: Homo sapiens.

Member of: Olfactory receptors-F4 (family)